References for The Gram-positive Bacterial Hemoglobin Receptor (Isd) Family (TC 9.A.39)

Dryla A., B. Hoffmann, D. Gelbmann, C. Giefing, M. Hanner, A. Meinke, A.S. Anderson, W. Koppensteiner, R. Konrat, A. von Gabain, and E. Naggy. (2007). High-Affinity Binding of the Staphylococcal HarA Protein to Haptoglobin and Hemoglobin involves a domain with an antiparallel eight-stranded beta-barrel fold. J. Bacteriol. 189(1): 254-264.
Fabian, M., E. Solomaha, J.S. Olson, and A.W. Maresso. (2009). Heme transfer to the bacterial cell envelope occurs via a secreted hemophore in the Gram-positive pathogen Bacillus anthracis. J. Biol. Chem. 284: 32138-32146.
Grigg, J.C., G. Ukpabi, C.F. Gaudin, and M.E. Murphy. (2010). Structural biology of heme binding in the Staphylococcus aureus Isd system. J Inorg Biochem 104: 341-348.
Liu, M., W.N. Tanaka, H. Zhu, G. Xie, D.M. Dooley, and B. Lei (2008). Direct Hemin Transfer from IsdA to IsdC in the Iron-regulated Surface Determinant (Isd) Heme Acquisition System of Staphylococcus aureus . J Biol Chem 283: 6668-76.
Pilpa, R.M., S.A. Robson, V.A. Villareal, M.L. Wong, M. Phillips, and R.T. Clubb. (2009). Functionally distinct NEAT (NEAr Transporter) domains within the Staphylococcus aureus IsdH/HarA protein extract heme from methemoglobin. J. Biol. Chem. 284: 1166-1176.
Tarlovsky, Y., M. Fabian, E. Solomaha, E. Honsa, J.S. Olson, and A.W. Maresso. (2010). A Bacillus anthracis S-layer homology protein that binds heme and mediates heme delivery to IsdC. J. Bacteriol. 192: 3503-3511.
Torres V.J., G. Pishchany, M. Humayun, O. Schneewind, and E.P. Skaar. (2006). Staphylococcus aureus IsdB is a hemoglobin receptor required for Heme Iron Utilization. J. Bacteriol. 188(24):8421-8429.
Villareal, V.A., R.M. Pilpa, S.A. Robson, E.A. Fadeev, and R.T. Clubb. (2008). The IsdC protein from Staphylococcus aureus uses a flexible binding pocket to capture heme. J. Biol. Chem. 283: 31591-31600.
Zhu, H., G. Xie, M. Liu, J.S. Olson, M. Fabian, D.M. Dooley, and B. Lei. (2008). Pathway for heme uptake from human methemoglobin by the iron-regulated surface determinants system of Staphylococcus aureus. J. Biol. Chem. 283: 18450-18460.